EC 2.7.7.74: 1L-myo-inositol 1-phosphate cytidylyltransferase (BRENDA)
BRENDA pathways: myo-inositol biosynthesis
MetaCyc pathways: di-myo-inositol phosphate biosynthesis

Protein:
- Rhodothermus marinus [Jorge 2015]
- AF_0263 (O29976); Archaeoglobus fulgidus [Borges 2006, Rodrigues 2007, Brito 2011]
- AF_0263 (O29976) (CTP:inositol-1-phosphate cytidylyltransferase domain of the bifunctional enzyme CTP:inositol-1-phosphate cytidylyltransferase/CDP-inositol:inositol-1-phosphate transferase (EC 2.7.7.74/EC 2.7.8.34)); Archaeoglobus fulgidus [Brito 2010]
- G4FFF4; Thermotoga maritima, Thermotoga maritima DSM 3109 [Kurnasov 2013]
- PF1058 (Q8U1Z6); Pyrococcus furiosus [Rodrigues 2007]
- Rxyl_1212 (Q1AWQ0); Rubrobacter xylanophilus [Rodrigues 2007]
- spsI (O67379); Aquifex aeolicus [Rodrigues 2007]
- TK2279 (Q5JDA9); Thermococcus kodakarensis [Rodrigues 2007, Borges 2010]

Natural substrates and products:
- CTP + 1D-myo-inositol 3-phosphate -> diphosphate + CDP-L-myo-inositol (the enzyme is involved in the synthesis of di-myo-inositol phosphate. Archaeoglobus fulgidus accumulates di-myo-inositol phosphate and diglycerol phosphate in response to heat and osmotic stresses, respectively, and the level of glycero-phospho-myo-inositol increases primarily when the two stresses are combined); Archaeoglobus fulgidus [Borges 2006]
- CTP + 1L-myo-inositol 1-phosphate -> diphosphate + CDP-1L-myo-inositol (the enzyme is involved in biosynthesis of bis(1L-myo-inositol) 1,3'-phosphate, a widespread organic solute in microorganisms adapted to hot environments); Archaeoglobus fulgidus, Pyrococcus furiosus, Thermococcus kodakarensis, Aquifex aeolicus [Rodrigues 2007]
- CTP + 1L-myo-inositol 1-phosphate -> diphosphate + CDP-1L-myo-inositol (the enzyme is involved in biosynthesis of di-myo-inositol 1,3'-phosphate, a widespread organic solute in microorganisms adapted to hot environments); Rubrobacter xylanophilus [Rodrigues 2007]
- CTP + 1L-myo-inositol 1-phosphate -> diphosphate + CDP-1L-myo-inositol (the enzyme is involved in biosynthesis of the solute bis(1L-myo-inositol) 1,3'-phosphate, a widespread organic solute in microorganisms adapted to hot environments); Archaeoglobus fulgidus [Brito 2011]

Substrates and products:
- enzyme is highly specific for CTP and inositol-1-phosphate. No substrates: ATP, GTP, UTP, myo-inositol, glycerol, DL-glycerol-phosphate, alpha-glucose-1-phosphate, beta-glucose-1-phosphate, glucose-6-phosphate, fructose-6-phosphate, fructose-1-phosphate and galactose-1-phosphate; Rhodothermus marinus [Jorge 2015]
- CDP-glycerol + 1L-myo-inositol 1-phosphate -> CMP + 1-(1X-glyceryl) myo-inosityl phosphate 3-phosphate; Archaeoglobus fulgidus [Borges 2006]
- CTP + 1D-myo-inositol 3-phosphate -> diphosphate + CDP-L-myo-inositol; Archaeoglobus fulgidus [Brito 2011]
- CTP + 1L-myo-inositol 1-phosphate -> diphosphate + CDP-1L-myo-inositol; Archaeoglobus fulgidus [Borges 2006, Brito 2011]
- CTP + 1L-myo-inositol 1-phosphate -> diphosphate + CDP-1L-myo-inositol (bifunctional CTP:inositol-1-phosphate cytidylyltransferase/CDP-inositol:inositol-1-phosphate transferase. The cytidylyltransferase is absolutely specific for CTP and 1L-myo-inositol 1-phosphate. The di-myo-inositol-1,3'-phosphate-1'-phosphate synthase domain uses only 1L-myo-inositol 1-phosphate as an alcohol acceptor, but CDP-glycerol, as well as CDP-L-myo-inositol and CDP-D-myo-inositol, are recognized as alcohol donors; product: structural characterization of products by nuclear magnetic resonance); Archaeoglobus fulgidus, Pyrococcus furiosus, Thermococcus kodakarensis, Aquifex aeolicus [Rodrigues 2007]
- CTP + 1L-myo-inositol 1-phosphate -> diphosphate + CDP-1L-myo-inositol (no CDP-inositol:inositol-1-phosphate transferase activity detected. myo-Inositol is not a substrate; product: structural characterization of products by nuclear magnetic resonance); Rubrobacter xylanophilus [Rodrigues 2007]
- CTP + inositol 1-phosphate -> diphosphate + CDP-inositol; Rhodothermus marinus [Jorge 2015]

Metals and ions:
- no activity with Ni2+; Rhodothermus marinus [Jorge 2015]
- Co2+ (20 mM, 11% of the activity with Mg2+); Rhodothermus marinus [Jorge 2015]
- Mg2+ (absolutely required, maximum activity at 20 mM); Rhodothermus marinus [Jorge 2015]
- Mg2+ (presence of Mg2+ is required for activity, maximal activity is obtained with 20 mM Mg2+); Archaeoglobus fulgidus [Brito 2011]
- Mg2+ (required, maximal activity at 20 mM MgCl); Archaeoglobus fulgidus [Brito 2011]

Activators (+):
- presence of detergent is absolutely required; Rhodothermus marinus [Jorge 2015]
- 3-[(3-cholamidopropyl)dimethylammonio]-1-propanesulfonate (i.e. CHAPS, or Triton X-100, absolutely required); Rhodothermus marinus [Jorge 2015]
- Triton X-100 (or CHAPS, absolutely required); Rhodothermus marinus [Jorge 2015]

KM:
- 0.58 mM for CTP (90°C, pH 7.0, cytoplasmic CTP:inositol-1-phosphate cytidylyltransferase domain of the bifunctional enzyme (EC 2.7.7.74/EC 2.7.8.34)); Archaeoglobus fulgidus [Brito 2011]
- 0.58 mM for CTP (pH and temperature not specified in the publication); Archaeoglobus fulgidus [Brito 2011]
- 0.87 mM for 1D-myo-inositol 3-phosphate (pH and temperature not specified in the publication); Archaeoglobus fulgidus [Brito 2011]
- 0.87 mM for 1L-myo-inositol 1-phosphate (90°C, pH 7.0, cytoplasmic CTP:inositol-1-phosphate cytidylyltransferase domain of the bifunctional enzyme (EC 2.7.7.74/EC 2.7.8.34)); Archaeoglobus fulgidus [Brito 2011]
- 1.8 mM for CTP (75°C, pH 8.0); Rhodothermus marinus [Jorge 2015]
- 2.6 mM for Inositol 1-phosphate (75°C, pH 8.0); Rhodothermus marinus [Jorge 2015]

Specific activity:
- 59.8 µmol/min/mg (75°C, pH 8.0); Rhodothermus marinus [Jorge 2015]
- 62.9 µmol/min/mg (90°C, pH 7.0, cytoplasmic CTP:inositol-1-phosphate cytidylyltransferase domain of the bifunctional enzyme (EC 2.7.7.74/EC 2.7.8.34)); Archaeoglobus fulgidus [Brito 2011]

Function:
- malfunction (deleting the gene encoding the key enzyme in di-myo-inositol phosphate synthesis, CTP:inositol-1-phosphate cytidylyltransferase/CDP-inositol:inositol-1-phosphate transferase, abolishes di-myo-inositol phosphate synthesis. Mutants deficient in di-myo-inositol phosphate use aspartate to cope with heat stress); Thermococcus kodakarensis [Borges 2010]
- physiological function (di-myo-inositol phosphate is part of the strategy used by Thermococcus kodakarensis to cope with heat stress, and aspartate can be used as an alternative solute of similar efficacy); Thermococcus kodakarensis [Borges 2010]
- physiological function (the bifunctional CTP:inositol-1-phosphate cytidylyltransferase/CDP-inositol:inositol-1-phosphate transferase (EC 2.7.7.74/EC 2.7.8.34) is involved in biosynthesis of bis(1L-myo-inositol) 1,3-phosphate); Archaeoglobus fulgidus [Brito 2010]
- physiological function (the enzyme is involved in biosynthesis of the solute bis(1L-myo-inositol) 1,3'-phosphate, a widespread organic solute in microorganisms adapted to hot environments); Archaeoglobus fulgidus [Brito 2011]
- physiological function (the enzyme is involved in synthesis of di-myo-inositol phosphate. Archaeoglobus fulgidus accumulates di-myo-inositol phosphate and diglycerol phosphate in response to heat and osmotic stresses, respectively, and the level of glycero-phospho-myo-inositol increases primarily when the two stresses are combined); Archaeoglobus fulgidus [Borges 2006]

Localisation:
- soluble (protein may transiently associate with its membrane-embedded partner phospho-DIP synthase); Thermotoga maritima [Kurnasov 2013]

Subunits:
- dimer; Archaeoglobus fulgidus [Brito 2011]

pH optimum:
- 6.5-7.5; Archaeoglobus fulgidus [Brito 2011]
- 7.6 (assay at); Archaeoglobus fulgidus, Pyrococcus furiosus, Thermococcus kodakarensis, Aquifex aeolicus, Rubrobacter xylanophilus [Rodrigues 2007]

pH range:
- 5.5-8.5 (pH 5.5: about 30% of maximal activity, pH 8.5: about 65% of maximal activity); Archaeoglobus fulgidus [Brito 2011]
- 6.5-7.5 (maximal activity); Archaeoglobus fulgidus [Brito 2011]

Temperature optimum:
- 80 °C (assay at); Archaeoglobus fulgidus, Pyrococcus furiosus, Thermococcus kodakarensis, Aquifex aeolicus, Rubrobacter xylanophilus [Rodrigues 2007]
- 90-95 °C; Archaeoglobus fulgidus [Brito 2011]
- 95 °C; Rhodothermus marinus [Jorge 2015]

Temperature range:
- 45 °C (no activity below); Rhodothermus marinus [Jorge 2015]
- 60-100 °C (activity of the enzyme is undetectable at temperatures below 60°C, and maximal activity is reached between 90 and 95°C, at 100°C about 25% of maximal activity); Archaeoglobus fulgidus [Brito 2011]
- 75 °C (about one third of the activity at 95°C); Rhodothermus marinus [Jorge 2015]
- 90-95 °C (maximal activity); Archaeoglobus fulgidus [Brito 2011]

Thermal stability:
- 75 °C (half-life 5 h); Rhodothermus marinus [Jorge 2015]
- 85 °C (10 min, 80% residual activity); Rhodothermus marinus [Jorge 2015]
- 90 °C (10 min, 12% residual activity); Rhodothermus marinus [Jorge 2015]

Crystal structure:
- crystal structure of the enzyme in the apo form is solved to a 1.9 A resolution. The structure of IPCT is composed of a central seven-stranded mixed beta-sheet, of which six beta-strands are parallel, surrounded by six alpha-helices, a fold reminiscent of the dinucleotide-binding Rossmann fold; Archaeoglobus fulgidus [Brito 2011]
- crystallization of the CTP:inositol-1-phosphate cytidylyltransferase domain in the apo form. The crystals diffracted to 2.4 A resolution using a synchrotron source and belong to the orthorhombic space group P2(1)2(1)2, with unit-cell parameters a = 154.7, b = 83.9, c = 127.7 A; Archaeoglobus fulgidus [Brito 2010]
- hanging-drop vapor diffusion method at 20°C, X-ray structure of the cytoplasmic CTP:inositol-1-phosphate cytidylyltransferase domain of the bifunctional enzyme (EC 2.7.7.74/EC 2.7.8.34). The structure of the enzyme in the apo form was solved to a 1.9 A resolution. The structure of CTP:inositol-1-phosphate cytidylyltransferase is composed of a central seven-stranded mixed beta-sheet, of which six beta-strands are parallel, surrounded by six alpha-helices, a fold reminiscent of the dinucleotide-binding Rossmann fold; Archaeoglobus fulgidus [Brito 2011]
- structure shows a conserved motif of sugar nucleotide transferases (COG1213) with a structurally reinforced C-terminal Cys bonded to the core of the protein. During catalysis, the conserved Asp107 serves as an electrostatic anchor to which the metal ion (most likely Mg2+) binds. Upon binding, the triphosphate group of the nucleotide interacts with a metal ion as well as the phosphate of the inositol. The O atom of the inositol phosphate group that is polarized by this interaction attacks the triphosphate and causes its cleavage to release the diphosphate group. Lys24 stabilizes the developing negative charge in the transition state and Arg14 serves as a release agent; Thermotoga maritima [Kurnasov 2013]

Cloning:
- cytoplasmic domain of IPCT is expressed in Escherichia coli as a His-tagged fusion protein; Archaeoglobus fulgidus [Brito 2011]
- expression in Escherichia coli; Archaeoglobus fulgidus [Rodrigues 2007]
- the CTP:inositol-1-phosphate cytidylyltransferase domain of the bifunctional CTP:inositol-1-phosphate cytidylyltransferase/CDP-inositol:inositol-1-phosphate transferase (EC 2.7.7.74/EC 2.7.8.34) is cloned and expressed in Escherichia coli; Archaeoglobus fulgidus [Brito 2010]
- the cytoplasmic domain of the bifunctional enzyme (EC 2.7.7.74/EC 2.7.8.34) is produced in Escherichia coli; Archaeoglobus fulgidus [Brito 2011]

Purification:
- partial; Archaeoglobus fulgidus [Rodrigues 2007]
- purification CTP:inositol-1-phosphate cytidylyltransferase domain; Archaeoglobus fulgidus [Brito 2010]
- the cytoplasmic domain of the bifunctional enzyme (EC 2.7.7.74/EC 2.7.8.34) is produced in Escherichia coli; Archaeoglobus fulgidus [Brito 2011]
- using metal affinity chromatography and gel filtration; Archaeoglobus fulgidus [Brito 2011]

Names used:
- CDP-inositol:inositol-1-phosphate transferase (bifunctional enzyme CTP:inositol-1-phosphate cytidylyltransferase/CDP-inositol:inositol-1-phosphate transferase); Thermococcus kodakarensis [Borges 2010]
- CTP:inositol-1-phosphate cytidylyltransferase; Archaeoglobus fulgidus [Brito 2010, Brito 2011]
- CTP:inositol-1-phosphate cytidylyltransferase (bifunctional CTP:inositol-1-phosphate cytidylyltransferase/CDP-inositol:inositol-1-phosphate transferase (IPCT/DIPPS)); Archaeoglobus fulgidus, Pyrococcus furiosus, Thermococcus kodakarensis, Aquifex aeolicus [Rodrigues 2007]
- CTP:inositol-1-phosphate cytidylyltransferase (no CDP-inositol:inositol-1-phosphate transferase activity detected); Rubrobacter xylanophilus [Rodrigues 2007]
- ICPT; Rhodothermus marinus [Jorge 2015]
- IPCT; Archaeoglobus fulgidus [Brito 2010, Brito 2011]
- IPCT (bifunctional CTP:inositol-1-phosphate cytidylyltransferase/CDP-inositol:inositol-1-phosphate transferase (IPCT/DIPPS)); Archaeoglobus fulgidus, Pyrococcus furiosus, Thermococcus kodakarensis, Aquifex aeolicus [Rodrigues 2007]
- Tmari_1425; Thermotoga maritima [Kurnasov 2013]

References:
[Borges 2006] Borges, N.; Goncalves, L.G.; Rodrigues, M.V.; Siopa, F.; Ventura, R.; Maycock, C.; Lamosa, P.; Santos, H. Biosynthetic pathways of inositol and glycerol phosphodiesters used by the hyperthermophile Archaeoglobus fulgidus in stress adaptation (2006), J. Bacteriol., 188, 8128-8135.
[Rodrigues 2007] Rodrigues, M.V.; Borges, N.; Henriques, M.; Lamosa, P.; Ventura, R.; Fernandes, C.; Empadinhas, N.; Maycock, C.; da Costa, M.S.; Santos, H. Bifunctional CTP:inositol-1-phosphate cytidylyltransferase/CDP-inositol:inositol-1-phosphate transferase, the key enzyme for di-myo-inositol-phosphate synthesis in several (hyper)thermophiles (2007), J. Bacteriol., 189, 5405-5412.
[Borges 2010] Borges, N.; Matsumi, R.; Imanaka, T.; Atomi, H.; Santos, H. Thermococcus kodakarensis mutants deficient in di-myo-inositol phosphate use aspartate to cope with heat stress (2010), J. Bacteriol., 192, 191-197.
[Brito 2010] Brito, J.A.; Borges, N.; Santos, H.; Archer, M. Production, crystallization and preliminary X-ray analysis of CTP:inositol-1-phosphate cytidylyltransferase from Archaeoglobus fulgidus (2010), Acta Crystallogr. Sect. F, 66, 1463-1465.
[Brito 2011] Brito, J.A.; Borges, N.; Vonrhein, C.; Santos, H.; Archer, M. Crystal structure of Archaeoglobus fulgidus CTP:inositol-1-phosphate cytidylyltransferase, a key enzyme for di-myo-inositol-phosphate synthesis in (hyper)thermophiles (2011), J. Bacteriol., 193, 2177-2185.
[Kurnasov 2013] Kurnasov, O.; Luk, H.; Roberts, M.; Stec, B. Structure of the inositol-1-phosphate cytidylyltransferase from Thermotoga maritima (2013), Acta Crystallogr. Sect. D, 69, 1808-1817.
[Jorge 2015] Jorge, C.; Borges, N.; Santos, H. A novel pathway for the synthesis of inositol phospholipids uses cytidine diphosphate (CDP)-inositol as donor of the polar head group (2015), Environ. Microbiol., 17, 2492-2504.